Automatic matches of the figure's words to Homo sapiens gene names (unchecked): ACY1, MGLL, MAG, FADS2, GLA, FADS1, ACSL4, ACSL1, ACSL5, MBOAT7, LPCAT3, ADA, MT-CO2, MT-CO1, C2, PTGDS, LTC4S, PTGES, TES, LTA4H, ALOX15, PTGIS, TBXAS1

Caption: Biosynthesis and Metabolism of n-6 PUFAs and LC-PUFAs. The arrows in the metabolic pathway is depicted in four colors: blue—biochemical steps responsible for the conversion of LA-CoA to ARA-CoA and ADA-CoA; red—biochemical steps in the Kennedy pathway; green—biochemical steps in the Lands cycle and ARA remodeling into 1-alkyl and 1-alk-1-enyl linked phospholipids; orange—phospholipase C- and phospholipase D- and diglyceride lipase-induced steps leading to PIP2 and 2-ARA-glycerol; purple—phospholipase A2-induced steps leading to eicosanoid biosynthesis.
Paper: FADS genetic and metabolomic analyses identify the ∆5 desaturase (FADS1) step as a critical control point in the formation of biologically important lipids. Lindsay M. Reynolds, et al. Sci Rep. 2020;10:15873. PMC7522985, Figure 1
Pathway figure: Biosynthesis and Metabolism of n-6 PUFAs and LC-PUFAs
